Organism: Homo sapiens
Source: CORUM
Cell line: brain
Purification: western blot
Reference: PMID 19751721

Subunits (2):
- ATP1A2 (ATPase Na+/K+ transporting subunit alpha 2): Sodium/potassium-transporting ATPase subunit alpha-2
- ATP1B1 (ATPase Na+/K+ transporting subunit beta 1): Sodium/potassium-transporting ATPase subunit beta-1

Complex: ATP1A2-ATP1B1 complex
Cardiac glycosides inhibit the Na+,K+-ATPase and are used for the treatment of symptomatic heart failure and atrial fibrillation. In human heart three isoforms of Na+,K+-ATPase are expressed: alpha1beta1, alpha2beta1 and alpha3beta1. It is unknown, if clinically used cardiac glycosides differ in isoform specific affinities, and if the isoforms have specific subcellular localization in human cardiac myocytes. Human Na+,K+-ATPase isoforms alpha1beta1, alpha2beta1 and alpha3beta1 were expressed in yeast which has no endogenous Na+,K+-ATPase. Isoform specific affinities of digoxin, digitoxin, beta-acetyldigoxin, methyldigoxin and ouabain were assessed in [3H]-ouabain binding assays in the absence or presence of K+ (each n=5).
Functions: sodium ion transmembrane transport; potassium ion transmembrane transport; proton transmembrane transport
Drugs: The digoxin inhibits function of ATP1A2-ATP1B1 complex [PMID: 19751721].
